Na+ and H+ coupled amino acid transport system N1 (UniProt Q866Q8, BMDBP02094)

Organism: Bos taurus
Type: enzyme
General function: Amino acid transport and metabolism

Associated metabolites:
L-Histidine; L-Glutamine